MAPK15 (mitogen-activated protein kinase 15)
Homo sapiens, PhosphoSitePlus regulatory sites

Protein type: EC 2.7.11.24; KINASE; Kinase, protein; Protein kinase, CMGC; Protein kinase, Ser/Thr (non-receptor)
UniProt: Q8TD08

Modified sites with a known effect (2):
- T175 phosphorylation: GPEDQAVtEYVATRW | domain Pkinase | function: enzymatic activity, induced | process: apoptosis, induced | PMID 16336213; 16484222; 28467781
- Y177 phosphorylation: EDQAVTEyVATRWYR | domain Pkinase | function: enzymatic activity, induced | process: apoptosis, induced | PMID 16336213; 16484222; 28467781
